A biochemical reaction

Equation
D-erythro-3-Hydroxyaspartate <=> Glycine + Glyoxylate

Compounds
Glycine (C00037, C2H5NO2)
Glyoxylate (C00048, C2H2O3)
D-erythro-3-Hydroxyaspartate (C19838, C4H7NO5)

Substrate-product pairs
Glyoxylate / D-erythro-3-Hydroxyaspartate (RC00311)
Glycine / D-erythro-3-Hydroxyaspartate (RC00312)

Pathways
Glyoxylate and dicarboxylate metabolism (map00630)
Metabolic pathways (map01100)
Microbial metabolism in diverse environments (map01120)

Name of this reaction: D-erythro-3-hydroxyaspartate glyoxylate-lyase (glycine-forming)
KEGG reaction R09718

Enzymes
3-hydroxy-D-aspartate aldolase (EC 4.1.3.41)

Orthologs
3-hydroxy-D-aspartate aldolase (dhaa, bhcC, K18425)
